Oxidative_stress
Type: phenotype
Organism: Homo sapiens
Identifier: SIGNOR-PH215

Curated causal relations that act on it:
- ROS (stimulus) up-regulates Oxidative_stress (phenotype) (indirect).
  Evidence (PMID 22301329; Homo sapiens): Oxidative stress is defined by an imbalance between increased levels of reactive oxygen species (ROS) and a low activity of antioxidant mechanisms. An increased oxidative stress can induce damage to the cellular structure and potentially destroy tissues.
- superoxide (small molecule) up-regulates Oxidative_stress (phenotype) (indirect).
  Evidence (PMID 29301787; Homo sapiens): Oxidative stress contributes to diabetes mellitus (DM)–induced endothelial dysfunction, which is one of the most common causes of cardiovascular morbidity and mortality.1,2 The major cellular defense against superoxide (O2•−) is SODs (superoxide dismutases), which consists of the SOD1 (cytoplasmic copper zinc SOD [Cu/ZnSOD]), the SOD2 (mitochondrial MnSOD), and the SOD3 (extracellular Cu/ZnSOD).